Aconitate hydratase, mitochondrial (gene ACO2, UniProt Q99798, HMDBP00725, locus 22q13.2); also called Aconitase, Citrate hydro-lyase

Organism: Homo sapiens
Type: enzyme
EC: 4.2.1.3
Location: Mitochondrion
General function: Involved in metabolic process
Specific function: Catalyzes the isomerization of citrate to isocitrate via cis-aconitate (By similarity).
Domains: Aconitase (PF00330), Aconitase_C (PF00694)

Reactions:
Citric acid = Isocitric acid (experimental data; R01324)
reaction R01325 (experimental data)
reaction R01900 (experimental data)
reaction R03444 (experimental data)

Pathways:
2-ketoglutarate dehydrogenase complex deficiency (SMP00549); 2-Oxocarboxylic acid metabolism (map01210); Citrate cycle (TCA cycle) (map00020); Citric Acid Cycle (SMP00057); Congenital lactic acidosis (SMP00546); Fumarase deficiency (SMP00547); Glutaminolysis and Cancer (SMP02298); Glyoxylate and dicarboxylate metabolism (map00630); Lysine biosynthesis (map00300); Mitochondrial complex II deficiency (SMP00548); Pyruvate dehydrogenase deficiency (E2) (SMP00551); Pyruvate dehydrogenase deficiency (E3) (SMP00550); The oncogenic action of 2-hydroxyglutarate (SMP02291); The oncogenic action of D-2-hydroxyglutarate in  Hydroxygluaricaciduria (SMP02359); The Oncogenic Action of Fumarate (SMP02295); The oncogenic action of L-2-hydroxyglutarate in  Hydroxygluaricaciduria (SMP02358); The Oncogenic Action of Succinate (SMP02292); tricarboxylic acid cycle; Warburg Effect (SMP00654)

Associated metabolites:
cis-Aconitic acid; Citric acid; Isocitric acid; Sulfide; Fe2+; Water; 1,2,3-Propanetricarboxylic acid (PMID 17139284, 17016423, 10592235); Homocitric acid; (Z)-But-1-ene-1,2,4-tricarboxylate

Gene Ontology:
Biological process: cell death; citrate metabolic process; tricarboxylic acid cycle; isocitrate metabolic process
Cellular component: mitochondrial matrix; nucleus
Function: binding; catalytic activity; lyase activity; metal cluster binding; iron-sulfur cluster binding; 4 iron, 4 sulfur cluster binding; carbon-oxygen lyase activity; hydro-lyase activity; aconitate hydratase activity
Molecular function: 4 iron, 4 sulfur cluster binding; citrate hydro-lyase (cis-aconitate-forming) activity; isocitrate hydro-lyase (cis-aconitate-forming) activity; iron ion binding; 3 iron, 4 sulfur cluster binding
Process: metabolic process; cellular metabolic process; cofactor metabolic process; coenzyme metabolic process; acetyl-coa metabolic process; acetyl-coa catabolic process; tricarboxylic acid cycle

References:
PMID 15489334, PMID 19608861, PMID 10591208, PMID 16959974, PMID 15461802, PMID 9630632, PMID 1946331